A KEGG ortholog group

Functional classification
- KEGG Orthology (KO) > Brite Hierarchies > Protein families: metabolism > Peptidases and inhibitors
- Peptidases and inhibitors > Cysteine peptidases > Family C2: calpain family

The ortholog described above: calpain-7
KEGG ortholog K08576
Symbol: CAPN7
EC: 3.4.22.-

Genes in model organisms
- Homo sapiens (human): CAPN7
- Mus musculus (house mouse): Capn7
- Caenorhabditis elegans (nematode): clp-2
- Rattus norvegicus (rat): Capn7
- Danio rerio (zebrafish): capn7

Cross-references
- GO: 0004198

References
- Yorikawa C et al. Human calpain 7/PalBH associates with a subset of ESCRT-III-related proteins in its N-terminal region and partly localizes to endocytic membrane compartments. J Biochem 143:731-45 (2008) doi:10.1093/jb/mvn030
- Futai E et al. Molecular cloning of PalBH, a mammalian homologue of the Aspergillus atypical calpain PalB. Biochim Biophys Acta 1517:316-9 (2001) doi:10.1016/s0167-4781(00)00256-6
